Ortholog: matrix metalloproteinase-8 (neutrophil collagenase)
KEGG ortholog K01402
Symbol: MMP8
EC: 3.4.24.34

Pathways:
  Phagosome (map04145)

Functional classification:
  KEGG Orthology (KO) > Brite Hierarchies > Protein families: metabolism > Peptidases and inhibitors
  Enzymes > 3. Hydrolases > 3.4  Acting on peptide bonds (peptidases) > 3.4.24  Metalloendopeptidases > 3.4.24.34  neutrophil collagenase
  Peptidases and inhibitors > Metallo peptidases > Family M10

Genes in model organisms:
  Homo sapiens (human): MMP8
  Mus musculus (house mouse): Mmp8
  Rattus norvegicus (rat): Mmp8

References:
  Hasty KA et al. Human neutrophil collagenase. A distinct gene product with homology to other matrix metalloproteinases. J Biol Chem 265:11421-4 (1990) PMID:2164002
  Fanjul-Fernandez M et al. Matrix metalloproteinases: evolution, gene regulation and functional analysis in mouse models. Biochim Biophys Acta 1803:3-19 (2010) doi:10.1016/j.bbamcr.2009.07.004
  Amalinei C et al. Biology of metalloproteinases. Rom J Morphol Embryol 48:323-34 (2007)
